zileuton
Canis lupus familiaris, Comparative Toxicogenomics Database, MeSH C063449

Zileuton results in decreased activity of protein:
- ALOX5 (PMID 1618819)
